Organism: Caenorhabditis elegans

Components:
1. nfyc-1 (Nuclear transcription factor Y subunit nfyc-1, UniProt O17072)
2. nfyb-1 (Nuclear transcription factor Y subunit nfyb-1, UniProt O17286)
3. nfya-2 (Nuclear transcription factor Y subunit nfya-2, UniProt Q5ZEP9)

Evidence: biological system reconstruction evidence based on inference from background scientific knowledge used in manual assertion (ECO:0005547)
References: PMID 17574230, PMID 23933492

Complex: CCAAT-binding factor complex, nfya-2 variant
Complex Portal accession: CPX-5667

Transcription factor complex, which binds to the 5'-CCAAT-3' box motif found in the promoters of its target genes to regulate their expression. May repress the expression of the T-box transcription factor tbx-2 (Q19691) throughout larval development, which restricts its expression to certain tissue types.

Properties: Heterotrimer. nfyb-1 and nfyc-1 directly interact to form a dimer, which is required for association of a third subunit nfya-1 (CPX-5666.1) or nfya-2. Formation of this trimer is required for DNA binding.

Gene Ontology: regulation of gene expression (GO:0010468); tissue development (GO:0009888); CCAAT-binding factor complex (GO:0016602); DNA-binding transcription repressor activity (GO:0001217)